Tshb
Organism: Mus musculus
Protein name: Thyrotropin subunit beta

Receptors in cell-cell communication lists:
1. Tshr (Thyrotropin receptor): listed by Baccin 2020, Cain 2020, CellChatDB v2, ConnectomeDB2025, LIANA mouse consensus, NicheNet v1, Skelly 2018, Yuzwa 2016; TSH signalling; secreted signaling; KEGG: mmu04080; inferred from the human pair; secreted ligand; curators' verdict: not expressed; PMID 15571461, 2558651
2. Adcyap1r1 (Pituitary adenylate cyclase-activating polypeptide type I receptor): listed by LIANA mouse consensus, NicheNet v1; predicted
3. Adrb2 (Beta-2 adrenergic receptor): listed by LIANA mouse consensus, NicheNet v1; predicted
4. Adrb3 (Beta-3 adrenergic receptor): listed by LIANA mouse consensus, NicheNet v1; predicted
5. Gpr20 (G protein-coupled receptor 20): listed by LIANA mouse consensus, NicheNet v1; predicted
6. Gpr84 (G protein-coupled receptor 84): listed by LIANA mouse consensus, NicheNet v1; predicted
7. Pth1r (Parathyroid hormone/parathyroid hormone-related peptide receptor): listed by LIANA mouse consensus, NicheNet v1; predicted
8. Ramp2 (Receptor activity-modifying protein 2): listed by LIANA mouse consensus, NicheNet v1; predicted
9. Ramp3 (Receptor activity-modifying protein 3): listed by LIANA mouse consensus, NicheNet v1; predicted
10. Vipr1 (Vasoactive intestinal polypeptide receptor 1): listed by LIANA mouse consensus, NicheNet v1; predicted
11. Adora2a (Adenosine receptor A2a): listed by NicheNet v1; predicted
12. Adora2b (Adenosine receptor A2b): listed by NicheNet v1; predicted
13. Adrb1 (Beta-1 adrenergic receptor): listed by NicheNet v1; predicted
14. Avpr2 (Vasopressin V2 receptor): listed by NicheNet v1; predicted
15. Calcr (Calcitonin receptor): listed by NicheNet v1; predicted
16. Calcrl (Calcitonin gene-related peptide type 1 receptor): listed by NicheNet v1; predicted
17. Crhr1 (Corticotropin-releasing hormone receptor 1): listed by NicheNet v1; predicted
18. Crhr2 (Corticotropin-releasing hormone receptor 2): listed by NicheNet v1; predicted
19. Drd1 (Dopamine receptor D1): listed by NicheNet v1; predicted
20. Drd5 (Dopamine receptor D5): listed by NicheNet v1; predicted
21. Fshr (Follicle-stimulating hormone receptor): listed by NicheNet v1; predicted
22. Gcgr (Glucagon receptor): listed by NicheNet v1; predicted
23. Ghrhr (Growth hormone-releasing hormone receptor): listed by NicheNet v1; predicted
24. Gipr (Gastric inhibitory polypeptide receptor): listed by NicheNet v1; predicted
25. Glp1r (Glucagon-like peptide 1 receptor): listed by NicheNet v1; predicted
26. Glp2r (Glucagon-like peptide 2 receptor): listed by NicheNet v1; predicted
27. Gpbar1 (G protein-coupled bile acid receptor 1): listed by NicheNet v1; predicted
28. Gpr15 (G protein-coupled receptor 15): listed by NicheNet v1; predicted
29. Gpr150 (Probable G protein-coupled receptor 150): listed by NicheNet v1; predicted
30. Gpr176 (G protein-coupled receptor 176): listed by NicheNet v1; predicted
31. Gpr25 (C-X-C chemokine receptor GPR25): listed by NicheNet v1; predicted
32. Gpr27 (Probable G protein-coupled receptor 27): listed by NicheNet v1; predicted
33. Gpr45 (Protein carrier GPR45): listed by NicheNet v1; predicted
34. Gpr83 (G protein-coupled receptor 83): listed by NicheNet v1; predicted
35. Hrh2 (Histamine H2 receptor): listed by NicheNet v1; predicted
36. Htr4 (5-hydroxytryptamine receptor 4): listed by NicheNet v1; predicted
37. Htr6 (5-hydroxytryptamine receptor 6): listed by NicheNet v1; predicted
38. Htr7 (5-hydroxytryptamine receptor 7): listed by NicheNet v1; predicted
39. Lhcgr (Lutropin-choriogonadotropic hormone receptor): listed by NicheNet v1; predicted
40. Mc1r (Melanocyte-stimulating hormone receptor): listed by NicheNet v1; predicted
41. Mc2r (Adrenocorticotropic hormone receptor): listed by NicheNet v1; predicted
42. Mc3r (Melanocortin receptor 3): listed by NicheNet v1; predicted
43. Mc4r (Melanocortin receptor 4): listed by NicheNet v1; predicted
44. Mc5r (Melanocortin receptor 5): listed by NicheNet v1; predicted
45. Npsr1 (Neuropeptide S receptor): listed by NicheNet v1; predicted
46. Ptgdr (Prostaglandin D2 receptor): listed by NicheNet v1; predicted
47. Ptger2 (Prostaglandin E2 receptor EP2 subtype): listed by NicheNet v1; predicted
48. Ptger4 (Prostaglandin E2 receptor EP4 subtype): listed by NicheNet v1; predicted
49. Ptgir (Prostacyclin receptor): listed by NicheNet v1; predicted
50. Pth2r (Parathyroid hormone 2 receptor): listed by NicheNet v1; predicted
51. Ramp1 (Receptor activity-modifying protein 1): listed by NicheNet v1; predicted
52. Rxfp1 (Relaxin receptor 1): listed by NicheNet v1; predicted
53. Rxfp2 (Relaxin receptor 2): listed by NicheNet v1; predicted
54. Sctr (Secretin receptor): listed by NicheNet v1; predicted
55. Taar1 (Trace amine-associated receptor 1): listed by NicheNet v1; predicted
56. Vipr2 (Vasoactive intestinal polypeptide receptor 2): listed by NicheNet v1; predicted